NAD(+) biosynthesis in Fervidobacterium nodosum (strain ATCC 35602 / DSM 5306 / Rt17-B1)

Class: Cofactor biosynthesis

Sub-pathway: deamido-NAD(+) from nicotinate D-ribonucleotide
Step 1 of 1: Probable nicotinate-nucleotide adenylyltransferase, gene nadD (Fnod_0367), UniProt A7HJZ9, EC 2.7.7.18
  nicotinate beta-D-ribonucleotide + ATP + H(+) = deamido-NAD(+) + diphosphate [RHEA:22860]
  Evidence for the pathway: by sequence model
